RHEA:70423: an acyl-CoA + H2O = a carboxylate + CoA + H(+)

Left side:
- an acyl-CoA [acyl-CoA(4−)]: CHEBI:58342; formula C22H31N7O17P3SR, charge -4; SMILES [1*]C(=O)SCCNC(=O)CCNC(=O)[C@H](O)C(C)(C)COP(=O)([O-])OP(=O)([O-])OC[C@H]1O[C@@H](n2cnc3c(N)ncnc32)[C@H](O)[C@@H]1OP(=O)([O-])[O-]
- H2O [water]: CHEBI:15377; formula H2O, charge 0; SMILES O
Right side:
- a carboxylate [carboxylic acid anion]: CHEBI:29067; formula CO2R, charge -1; SMILES [1*]C(=O)[O-]
- CoA [coenzyme A(4−)]: CHEBI:57287; formula C21H32N7O16P3S, charge -4; SMILES CC(C)(COP(=O)([O-])OP(=O)([O-])OC[C@H]1O[C@@H](n2cnc3c(N)ncnc32)[C@H](O)[C@@H]1OP(=O)([O-])[O-])[C@@H](O)C(=O)NCCC(=O)NCCS
- H(+) [hydron]: CHEBI:15378; formula H, charge 1; SMILES [H+]
Reaction SMILES (left to right): [1*]C(=O)SCCNC(=O)CCNC(=O)[C@H](O)C(C)(C)COP(=O)([O-])OP(=O)([O-])OC[C@H]1O[C@@H](N2C=NC3=C2N=CN=C3N)[C@H](O)[C@@H]1OP(=O)([O-])[O-].[H]O[H]>>[1*]C(=O)[O-].CC(C)(COP(=O)([O-])OP(=O)([O-])OC[C@H]1O[C@@H](N2C=NC3=C2N=CN=C3N)[C@H](O)[C@@H]1OP(=O)([O-])[O-])[C@@H](O)C(=O)NCCC(=O)NCCS.[H+]
Status: approved, chemically balanced.
Gene Ontology function: GO:0016289 acyl-CoA hydrolase activity
Specific form of: a thioester + H2O = a thiol + a carboxylate + H(+) (RHEA:82919)
General form of 23 reaction(s):
- 4-hydroxybenzoyl-CoA + H2O = 4-hydroxybenzoate + CoA + H(+) (RHEA:11948)
- choloyl-CoA + H2O = cholate + CoA + H(+) (RHEA:14541)
- phenylglyoxylyl-CoA + H2O = phenylglyoxylate + CoA + H(+) (RHEA:15337)
- acetoacetyl-CoA + H2O = acetoacetate + CoA + H(+) (RHEA:15673)
- a fatty acyl-CoA + H2O = a fatty acid + CoA + H(+) (RHEA:16781)
- (S)-methylmalonyl-CoA + H2O = methylmalonate + CoA + H(+) (RHEA:17345)
- formyl-CoA + H2O = formate + CoA + H(+) (RHEA:19741)
- acetyl-CoA + H2O = acetate + CoA + H(+) (RHEA:20289)
- 1,4-dihydroxy-2-naphthoyl-CoA + H2O = 1,4-dihydroxy-2-naphthoate + CoA + H(+) (RHEA:26309)
- fluoroacetyl-CoA + H2O = fluoroacetate + CoA + H(+) (RHEA:28542)
- chenodeoxycholoyl-CoA + H2O = chenodeoxycholate + CoA + H(+) (RHEA:31511)
- malonyl-CoA + H2O = malonate + CoA + H(+) (RHEA:40219)
- N,N,N-trimethylglycyl-CoA + H2O = glycine betaine + CoA + H(+) (RHEA:45716)
- (E)-feruloyl-CoA + H2O = (E)-ferulate + CoA + H(+) (RHEA:46224)
- (2-aminobenzoyl)acetyl-CoA + H2O = (2-aminobenzoyl)acetate + CoA + H(+) (RHEA:49444)
- 3alpha,7alpha,12alpha-trihydroxy-5beta-cholestan-26-oyl-CoA + H2O = 3alpha,7alpha,12alpha-trihydroxy-5beta-cholestan-26-oate + CoA + H(+) (RHEA:59936)
- mycophenolyl-CoA + H2O = mycophenolate + CoA + H(+) (RHEA:66704)
- 3-hydroxyphenylacetyl-CoA + H2O = 3-hydroxyphenylacetate + CoA + H(+) (RHEA:70331)
- 4-hydroxyphenylacetyl-CoA + H2O = 4-hydroxyphenylacetate + CoA + H(+) (RHEA:70411)
- (3,5-dihydroxyphenyl)acetyl-CoA + H2O = (3,5-dihydroxyphenyl)acetate + CoA + H(+) (RHEA:70415)
- 3,4-dihydroxyphenylacetyl-CoA + H2O = 3,4-dihydroxyphenylacetate + CoA + H(+) (RHEA:70419)
- phenylacetyl-CoA + H2O = 2-phenylacetate + CoA + H(+) (RHEA:70427)
- omega-dicarboxyl-CoA + H2O = a dicarboxylate + CoA + H(+) (RHEA:78267)

Literature: PMID:16464851
